Operon: ykfA-yafZ
Species: Escherichia coli K-12 MG1655
Database: RegulonDB 14.5
Location: 267184-268960, reverse strand
Promoter sequences: the transcription start is the capital letter

Genes in order:
1. ykfA (b0253): CP4-6 prophage; putative GTP-binding protein YkfA
2. yafZ (b0252): CP4-6 prophage; DUF932 domain-containing protein YafZ

Transcription units:
- ykfA, yafZ. Weak evidence.
- yafZ, from promoter yafZp, start -21 from yafZ, sequence catccctgttacttccctgcccctgtcgccgatgcgacggggatcccttttatttgttttCccgttatgaggagtctgctt. Weak evidence.
